# MalX PTS permease (PTS system maltose- and glucose-specific EIICB component, malX, UniProt P19642)

Organism: Escherichia coli K-12
EC: 2.7.1.69

## Function
Involved in protein-N(PI)-phosphohistidine-sugar phosphotransferase activity. MalX encodes a phosphotransferase system enzyme II that can recognize glucose and maltose as substrates even though these sugars may not represent the natural substrates of the system.

## Transport
D-Glucose: Periplasmic Space => Cytosol; transporter in Inner Membrane